Curated chemical-gene interactions, Comparative Toxicogenomics Database
Organism: Chironomus riparius

The compound results in decreased expression of mRNA:
- CAT (PMID 32861021)

The compound results in increased expression of mRNA:
- ECR (PMID 21684242)

Compound: butylbenzyl phthalate (MeSH C027561)
